A KEGG ortholog group

Reactions catalysed:
- S-Adenosyl-L-methionine + rRNA <=> S-Adenosyl-L-homocysteine + rRNA containing N1-methylguanine (R07233)

Functional classification:
- KEGG Orthology (KO) > Brite Hierarchies > Protein families: genetic information processing > Ribosome biogenesis
- KEGG Orthology (KO) > Brite Hierarchies > Protein families: signaling and cellular processes > Antimicrobial resistance genes
- Enzymes > 2. Transferases > 2.1  Transferring one-carbon groups > 2.1.1  Methyltransferases > 2.1.1.188  this ortholog
- Ribosome biogenesis > Prokaryotic type > rRNA modification factors > 23S rRNA modification factors
- Antimicrobial resistance genes > Gene variants > Macrolide resistance genes > 23S rRNA methyltransferases

The ortholog described above: 23S rRNA (guanine748-N1)-methyltransferase
KEGG ortholog K14336
Symbol: rlmA2
EC: 2.1.1.188

Cross-references:
- GO: 0052912

References:
- Douthwaite S et al. The tylosin-resistance methyltransferase RlmA(II) (TlrB) modifies the N-1 position of 23S rRNA nucleotide G748. J Mol Biol 337:1073-7 (2004) doi:10.1016/j.jmb.2004.02.030
